Reactions and enzymes of one metabolic pathway (part 2 of 2)
38. Aniline + Oxygen <=> Catechol + Ammonia
   enzyme:  (EC 1.14)
   note: incomplete reaction (unidentified donor); natural substrates
   ids: KEGG R07700
39. Cyclopropanecarboxylate + CoA + ATP <=> Cyclopropanecarboxyl-CoA + ADP + Orthophosphate
   enzyme:  (EC 6.2.1)
   note: cyclopropanecarboxylate:CoA ligase; natural substrates
   ids: KEGG R07828
40. Terephthalate + H2O <=> Benzoate + Carbonic acid
   enzyme: no enzyme assigned
   note: terephthalate decarboxylase; natural substrates
   ids: KEGG R07835
41. Thiobenzamide + Oxygen + NADPH + H+ <=> Thiobenzamide S-oxide + NADP+ + H2O
   enzyme:  (EC 1.14.13)
   note: monooxygenase: EthA; natural substrates
   ids: KEGG R07836
42. 5,5'-Dehydrodivanillate + Oxygen + NADPH + H+ <=> 2,2',3-Trihydroxy-3'-methoxy-5,5'-dicarboxybiphenyl + NADP+ + H2O + Formaldehyde
   enzyme: no enzyme assigned
   note: 5,5'-dehydrodivanillate O-demethylase, ligX; natural substrates
   ids: KEGG R09275
43. 3-Nitrophenol + 2 NADH + 2 H+ <=> 3-Hydroxyaminophenol + 2 NAD+ + H2O
   enzyme:  (EC 1.7.1)
   note: 3-nitrophenol nitroreductase; natural substrates
   ids: KEGG R09288
44. vanillin + NAD+ + H2O = vanillate + NADH + H+
   enzyme: benzaldehyde dehydrogenase (NAD+) (EC 1.2.1.28) [Homo sapiens ALDH1A1, ALDH1B1, ALDH3A1, ALDH3B1; Mus musculus Aldh1a1, Aldh1b1, Aldh3a1, Aldh3b1; Bacillus subtilis subsp. subtilis str. 168 yfmT]; aryl-aldehyde dehydrogenase (EC 1.2.1.29); aldehyde dehydrogenase (NAD+) (EC 1.2.1.3) [Homo sapiens ALDH1A1, ALDH1B1, ALDH3A2, ALDH3B2, ALDH7A1, ALDH9A1, ALDH2; Mus musculus Aldh1a1, Aldh1a7, Aldh1b1, Aldh3a2, Aldh3b2, Aldh3b3, Aldh7a1, Aldh9a1, Aldh2; Saccharomyces cerevisiae S288C ALD2, ALD3, HFD1; Arabidopsis thaliana ALDH22A1, ALDH2B4, ALDH2B7, ALDH2C4, ALDH3F1, ALDH3H1, ALDH3I1, ALDH7B4; Bacillus subtilis subsp. subtilis str. 168 ywdH, aldX, dhaS, aldY]; 4-hydroxybenzaldehyde dehydrogenase (NAD+) (EC 1.2.1.64) [Saccharomyces cerevisiae S288C HFD1]; vanillin dehydrogenase (EC 1.2.1.67) [Bacillus subtilis subsp. subtilis str. 168 yfmT]; benzaldehyde dehydrogenase (NADP+) (EC 1.2.1.7) [Homo sapiens ALDH3A1, ALDH3B1; Mus musculus Aldh3a1, Aldh3b1]
   note: natural substrates
   ids: KEGG R05699; MetaCyc 1.2.1.67-RXN; BRENDA BR22618
45. 4-nitrophenol + NADH + H+ + O2 = 4-nitrocatechol + NAD+ + H2O
   enzyme: 4-nitrophenol 2-monooxygenase (EC 1.14.13.29)
   note: natural substrates
   ids: KEGG R03023; MetaCyc 4-NITROPHENOL-2-MONOOXYGENASE-RXN; BRENDA BR40425
46. 4-nitrophenol + NADPH + H+ + O2 = 1,4-benzoquinone + nitrite + NADP+ + H2O
   enzyme: 4-nitrophenol 4-monooxygenase (EC 1.14.13.167); 4-methyl-5-nitrocatechol 5-monooxygenase (EC 1.14.13.210)
   note: natural substrates
   ids: KEGG R05258; MetaCyc RXN-8739; SABIO-RK 4867; BRENDA BR50262,BS462097
47. (S)-4-hydroxymandelate + O2 = 4-hydroxybenzaldehyde + CO2 + H2O2
   enzyme: 4-hydroxymandelate oxidase (decarboxylating) (EC 1.1.3.19)
   note: natural substrates
   ids: KEGG R02673; MetaCyc 4-HYDROXYMANDELATE-OXIDASE-RXN; BRENDA BR36736
48. 2-oxo-2H-pyran-4,6-dicarboxylate + H2O = (1E)-4-oxobut-1-ene-1,2,4-tricarboxylate
   enzyme: 2-pyrone-4,6-dicarboxylate lactonase (EC 3.1.1.57)
   note: natural substrates
   ids: KEGG R04277; MetaCyc RXN-2462; BRENDA BR47925
49. 3-Hydroxy-5-oxohexanoate + Acetyl-CoA <=> 3-Hydroxy-5-oxohexanoyl-CoA + Acetate
   enzyme: acetate CoA-transferase (EC 2.8.3.8) [Escherichia coli K-12 atoA, atoD, ydiF]
   note: This is a specific instance of EC 2.8.3.8.; natural substrates
   ids: KEGG R07832; MetaCyc R8-RXN
50. 1,2,3,5-tetrahydroxybenzene + 1,2,3-trihydroxybenzene = 1,3,5-trihydroxybenzene + 1,2,3,5-tetrahydroxybenzene
   enzyme: pyrogallol hydroxytransferase (EC 1.97.1.2)
   note: multi-step reaction; natural substrates, multi-step reaction
   ids: KEGG R04297; MetaCyc 1.97.1.2-RXN; BRENDA BR40344
51. benzaldehyde + NADP+ + H2O = benzoate + NADPH + H+
   enzyme: succinate-semialdehyde dehydrogenase [NAD(P)+] (EC 1.2.1.16) [Saccharomyces cerevisiae S288C UGA2; Escherichia coli K-12 sad]; aminobutyraldehyde dehydrogenase (EC 1.2.1.19) [Homo sapiens ALDH1A1, ALDH9A1, ALDH2; Mus musculus Aldh1a1, Aldh9a1, Aldh2; Escherichia coli K-12 patD, puuC; Arabidopsis thaliana ALDH10A8, ALDH10A9]; succinate-semialdehyde dehydrogenase (NAD+) (EC 1.2.1.24) [Homo sapiens ALDH2, ALDH5A1; Mus musculus Aldh2, Aldh5a1; Escherichia coli K-12 puuC; Arabidopsis thaliana ALDH5F1]; benzaldehyde dehydrogenase (NAD+) (EC 1.2.1.28) [Homo sapiens ALDH1A1, ALDH1B1, ALDH3A1, ALDH3B1; Mus musculus Aldh1a1, Aldh1b1, Aldh3a1, Aldh3b1; Bacillus subtilis subsp. subtilis str. 168 yfmT]; aldehyde dehydrogenase (NAD+) (EC 1.2.1.3) [Homo sapiens ALDH1A1, ALDH1B1, ALDH3A2, ALDH3B2, ALDH7A1, ALDH9A1, ALDH2; Mus musculus Aldh1a1, Aldh1a7, Aldh1b1, Aldh3a2, Aldh3b2, Aldh3b3, Aldh7a1, Aldh9a1, Aldh2; Saccharomyces cerevisiae S288C ALD2, ALD3, HFD1; Arabidopsis thaliana ALDH22A1, ALDH2B4, ALDH2B7, ALDH2C4, ALDH3F1, ALDH3H1, ALDH3I1, ALDH7B4; Bacillus subtilis subsp. subtilis str. 168 ywdH, aldX, dhaS, aldY]; retinal dehydrogenase (EC 1.2.1.36) [Homo sapiens ALDH1A1, ALDH1A2, ALDH1A3, ALDH1B1, ALDH2; Mus musculus Aldh1a1, Aldh1a2, Aldh1a3, Aldh1b1, Aldh2]; aldehyde dehydrogenase (NADP+) (EC 1.2.1.4) [Saccharomyces cerevisiae S288C ALD5, ALD6; Escherichia coli K-12 aldB]; aldehyde dehydrogenase [NAD(P)+] (EC 1.2.1.5) [Homo sapiens ALDH3A1, ALDH3B1; Mus musculus Aldh3a1, Aldh3b1; Saccharomyces cerevisiae S288C ALD4]; benzaldehyde dehydrogenase (NADP+) (EC 1.2.1.7) [Homo sapiens ALDH3A1, ALDH3B1; Mus musculus Aldh3a1, Aldh3b1]; succinate-semialdehyde dehydrogenase (NADP+) (EC 1.2.1.79) [Escherichia coli K-12 gabD; Bacillus subtilis subsp. subtilis str. 168 gabD]; cinnamyl-alcohol dehydrogenase (EC 1.1.1.195) [Arabidopsis thaliana CAD1, CAD2, CAD3, CAD4, CAD5, CAD6, CAD7, CAD8, CAD9]
   note: natural substrates
   ids: KEGG R01420; MetaCyc BENZALDEHYDE-DEHYDROGENASE-NADP+-RXN; SABIO-RK 1607; BRENDA BR29424
52. 2-aminophenol + O2 = 2-aminomuconate 6-semialdehyde
   enzyme: 2-aminophenol 1,6-dioxygenase (EC 1.13.11.74)
   note: natural substrates
   ids: KEGG R05405; MetaCyc RXN-8818; SABIO-RK 5011; BRENDA BR50513
53. nitrosobenzene + NADP+ + H2O = nitrobenzene + NADPH + H+
   enzyme: no enzyme assigned; nitrobenzene nitroreductase (EC 1.7.1.16)
   note: nitrobenzene nitroreductase, nbzA   the second step of two-step reaction (see R11744, R05400+R05401); natural substrates
   ids: KEGG R05401; MetaCyc RXN-18436; BRENDA BR52029
54. paraoxon + H2O = diethylphosphate + 4-nitrophenol
   enzyme: carboxylesterase (EC 3.1.1.1) [Homo sapiens CES1, CES2, CES3, CES5A, OVCA2; Mus musculus Ces1c, Ces1d, Ces1e, Ces1f, Ces1, Ces3a, Ces3b, Ces5a, Ovca2; Escherichia coli K-12 frsA; Arabidopsis thaliana CXE11, CXE12, CXE13, CXE16, CXE17, CXE18, CXE1, CXE20, CXE2, CXE3, CXE4, CXE5; Bacillus subtilis subsp. subtilis str. 168 est, nap, ybfK]; arylesterase (EC 3.1.1.2) [Homo sapiens PON1, PON2, PON3; Mus musculus Pon1, Pon2, Pon3; Escherichia coli K-12 tesA]; 1,4-lactonase (EC 3.1.1.25); methylumbelliferyl-acetate deacetylase (EC 3.1.1.56) [Homo sapiens CES1, CES2, ESD]; acetylcholinesterase (EC 3.1.1.7) [Homo sapiens ACHE; Mus musculus Ache]; quorum-quenching N-acyl-homoserine lactonase (EC 3.1.1.81) [Homo sapiens PON1, PON2, PON3; Mus musculus Pon1, Pon2, Pon3]; S-formylglutathione hydrolase (EC 3.1.2.12) [Homo sapiens ESD; Mus musculus Esd; Saccharomyces cerevisiae S288C YJL068C; Escherichia coli K-12 frmB, yeiG; Arabidopsis thaliana SFGH]; alkaline phosphatase (EC 3.1.3.1) [Homo sapiens ALPP, ALPI, ALPG, ALPL; Mus musculus Iap, Alpg, Alpl; Saccharomyces cerevisiae S288C PHO8; Escherichia coli K-12 phoA; Bacillus subtilis subsp. subtilis str. 168 phoB, phoA, phoD]; glycerophosphocholine phosphodiesterase (EC 3.1.4.2) [Homo sapiens GDPD5, GPCPD1; Mus musculus Gdpd5, Gpcpd1; Saccharomyces cerevisiae S288C GDE1]; glycerophosphodiester phosphodiesterase (EC 3.1.4.46) [Escherichia coli K-12 glpQ, ugpQ; Arabidopsis thaliana GDPD1, GDPD2, GDPD3, GDPD4, GDPD5, GDPD6, GDPDL1, GDPDL3, GDPDL4, GDPDL5, GDPDL6, GDPDL7; Bacillus subtilis subsp. subtilis str. 168 glpQ, yhdW]; aryldialkylphosphatase (EC 3.1.8.1) [Homo sapiens PON1, PON3; Mus musculus Pon1, Pon3]; diisopropyl-fluorophosphatase (EC 3.1.8.2)
   note: natural substrates
   ids: KEGG R05548; MetaCyc RXN-8746; SABIO-RK 5154; BRENDA BS36030
55. Aminoparathion + H2O <=> Diethylthiophosphoric acid + 4-Hydroxyaniline
   enzyme: no enzyme assigned; aryldialkylphosphatase (EC 3.1.8.1) [Homo sapiens PON1, PON3; Mus musculus Pon1, Pon3]
   note: natural substrates
   ids: KEGG R05485; MetaCyc AMINOPARATHION-PHOSPHATASE-RXN
56. 4-hydroxybenzoate = phenol + CO2
   enzyme: gamma-resorcylate decarboxylase (EC 4.1.1.103); 4-hydroxybenzoate decarboxylase (EC 4.1.1.61) [Bacillus subtilis subsp. subtilis str. 168 bsdC]
   note: natural substrates
   ids: KEGG R01238; MetaCyc 4-HYDROXYBENZOATE-DECARBOXYLASE-RXN; SABIO-RK 1461; BRENDA BR322
57. ATP + 4-hydroxybenzoate + CoA = AMP + diphosphate + 4-hydroxybenzoyl-CoA
   enzyme: 4-hydroxybenzoate-CoA ligase (EC 6.2.1.27) [Arabidopsis thaliana 4CLL6]
   note: natural substrates
   ids: KEGG R01300; MetaCyc 4-HYDROXYBENZOATE--COA-LIGASE-RXN; SABIO-RK 1515; BRENDA BR48381
58. 4-hydroxybenzoate + phosphate = phenyl phosphate + CO2 + H2O
   enzyme: phenyl-phosphate phosphatase/carboxylase (EC 4.1.1.123); 4-hydroxybenzoate decarboxylase (EC 4.1.1.61) [Bacillus subtilis subsp. subtilis str. 168 bsdC]
   note: natural substrates
   ids: KEGG R05603; MetaCyc PHENYLPCARB-RXN; BRENDA BR53478
59. 3-O-Methylgallate + Oxygen <=> 2-Pyrone-4,6-dicarboxylate + Methanol
   enzyme:  (EC 1.13.11); protocatechuate 4,5-dioxygenase (EC 1.13.11.8)
   note: natural substrates
   ids: KEGG R04280; MetaCyc METHYLGALLATE-RXN
60. 3-O-Methylgallate + Oxygen <=> 4-Carboxy-2-hydroxy-6-methoxy-6-oxohexa-2,4-dienoate
   enzyme: no enzyme assigned;  (EC 1.13.11); protocatechuate 4,5-dioxygenase (EC 1.13.11.8)
   note: 3-O-methylgallate 3,4-dioxygenase, desZ; natural substrates
   ids: KEGG R09272; MetaCyc RXN-10889
61. ATP + benzoate + CoA = AMP + diphosphate + benzoyl-CoA
   enzyme: medium-chain acyl-CoA ligase (EC 6.2.1.2) [Homo sapiens ACSM2A, ACSM2B, ACSF2, ACSL3, ACSL6, ACSM1, ACSM3, ACSM4, ACSM5, ACSM6; Mus musculus Acsf2, Acsl3, Acsl6, Acsm1, Acsm2, Acsm3, Acsm4, Acsm5; Arabidopsis thaliana AAE11, AAE7]; benzoate-CoA ligase (EC 6.2.1.25) [Homo sapiens ACSM2A, ACSM2B, ACSM1; Mus musculus Acsm1, Acsm2; Arabidopsis thaliana AAE20]; anthranilate-CoA ligase (EC 6.2.1.32); 4-chlorobenzoate-CoA ligase (EC 6.2.1.33)
   note: natural substrates
   ids: KEGG R01422; MetaCyc BENZOATE--COA-LIGASE-RXN; SABIO-RK 1609; BRENDA BR77
62. 4-hydroxybenzaldehyde + NAD+ + H2O = 4-hydroxybenzoate + NADH + H+
   enzyme: benzaldehyde dehydrogenase (NAD+) (EC 1.2.1.28) [Homo sapiens ALDH1A1, ALDH1B1, ALDH3A1, ALDH3B1; Mus musculus Aldh1a1, Aldh1b1, Aldh3a1, Aldh3b1; Bacillus subtilis subsp. subtilis str. 168 yfmT]; aryl-aldehyde dehydrogenase (EC 1.2.1.29); aldehyde dehydrogenase (NAD+) (EC 1.2.1.3) [Homo sapiens ALDH1A1, ALDH1B1, ALDH3A2, ALDH3B2, ALDH7A1, ALDH9A1, ALDH2; Mus musculus Aldh1a1, Aldh1a7, Aldh1b1, Aldh3a2, Aldh3b2, Aldh3b3, Aldh7a1, Aldh9a1, Aldh2; Saccharomyces cerevisiae S288C ALD2, ALD3, HFD1; Arabidopsis thaliana ALDH22A1, ALDH2B4, ALDH2B7, ALDH2C4, ALDH3F1, ALDH3H1, ALDH3I1, ALDH7B4; Bacillus subtilis subsp. subtilis str. 168 ywdH, aldX, dhaS, aldY]; 4-hydroxybenzaldehyde dehydrogenase (NAD+) (EC 1.2.1.64) [Saccharomyces cerevisiae S288C HFD1]; salicylaldehyde dehydrogenase (EC 1.2.1.65); vanillin dehydrogenase (EC 1.2.1.67) [Bacillus subtilis subsp. subtilis str. 168 yfmT]; 4-hydroxybenzaldehyde dehydrogenase (NADP+) (EC 1.2.1.96)
   note: natural substrates
   ids: KEGG R01293; MetaCyc HYDROXYBENZALDEHYDE-OXIDATION-NAD-RXN,RXN-13394_WOP; SABIO-RK 1508; BRENDA BR29420
63. 4-hydroxybenzaldehyde + NADP+ + H2O = 4-hydroxybenzoate + NADPH + 2 H+
   enzyme: aldehyde dehydrogenase (NADP+) (EC 1.2.1.4) [Saccharomyces cerevisiae S288C ALD5, ALD6; Escherichia coli K-12 aldB]; aldehyde dehydrogenase [NAD(P)+] (EC 1.2.1.5) [Homo sapiens ALDH3A1, ALDH3B1; Mus musculus Aldh3a1, Aldh3b1; Saccharomyces cerevisiae S288C ALD4]; vanillin dehydrogenase (EC 1.2.1.67) [Bacillus subtilis subsp. subtilis str. 168 yfmT]; benzaldehyde dehydrogenase (NADP+) (EC 1.2.1.7) [Homo sapiens ALDH3A1, ALDH3B1; Mus musculus Aldh3a1, Aldh3b1]; 4-hydroxybenzaldehyde dehydrogenase (NADP+) (EC 1.2.1.96)
   note: natural substrates
   ids: KEGG R01294; MetaCyc HYDROXYBENZALDEHYDE-OXIDATION-NADP-RXN,RXN-13394; SABIO-RK 1509; BRENDA BR51337
64. o-Hydroxylaminobenzoate <=> 3-Hydroxyanthranilate
   enzyme: no enzyme assigned;  (EC 5.4.99)
   note: o-hydroxylaminobenzoate mutase: NbaB; natural substrates
   ids: KEGG R07730; MetaCyc RXN-8846
65. o-Hydroxylaminobenzoate + 2 H+ <=> Anthranilate + H2O
   enzyme:  (EC 1.4)
   note: o-hydroxylaminobenzoate reductase; natural substrates
   ids: KEGG R07734
66. 4-sulfocatechol + O2 = 3-sulfomuconate
   enzyme:  (EC 1.13.11); protocatechuate 3,4-dioxygenase (EC 1.13.11.3)
   note: natural substrates
   ids: KEGG R05278; MetaCyc RXN-9731; BRENDA BS288924
67. 3,4-Dihydroxybenzoate + Ammonia <=> 4-Aminobenzoate + Oxygen + 2 H+
   enzyme:  (EC 1.14.12)
   note: natural substrates
   ids: KEGG R05280
68. 3,4-dihydroxybenzoate + O2 = 4-carboxy-2-hydroxymuconate semialdehyde
   enzyme: protocatechuate 4,5-dioxygenase (EC 1.13.11.8)
   note: natural substrates
   ids: KEGG R01632; MetaCyc PROTOCATECHUATE-45-DIOXYGENASE-RXN; BRENDA BR40467
69. phenol + NADPH + H+ + O2 = catechol + NADP+ + H2O
   enzyme: phenol 2-monooxygenase (NADPH) (EC 1.14.13.7); phenol 2-monooxygenase (FADH2) (EC 1.14.14.20)
   note: natural substrates
   ids: KEGG R00815; MetaCyc PHENOL-2-MONOOXYGENASE-RXN; BRENDA BR40412
70. ATP + phenol + H2O = AMP + phenyl phosphate + phosphate
   enzyme: phenol phosphorylase (EC 2.7.1.238)
   note: multi-step reaction   forming protein phosphohistidine intermediate; natural substrates, multi-step reaction
   ids: KEGG R05625; MetaCyc PHENOLPHOS-RXN; BRENDA BR53473
71. Cyclopropanecarboxyl-CoA <=> Crotonoyl-CoA
   enzyme:  (EC 5.5.1)
   note: cyclopropanecarboxyl-CoA decyclase; natural substrates
   ids: KEGG R07829
72. Thiobenzamide S-oxide + NADPH + H+ + Oxygen <=> Thiobenzamide S,S-dioxide + NADP+ + H2O
   enzyme:  (EC 1.14.13)
   note: monooxygenase: EthA; natural substrates
   ids: KEGG R07837
73. 2,2',3-Trihydroxy-3'-methoxy-5,5'-dicarboxybiphenyl + Oxygen <=> 4-[2-(5-Carboxy-2-hydroxy-3-methoxyphenyl)-2-oxoethylidene]-2-hydroxy-2-pentenedioate
   enzyme: no enzyme assigned
   note: meta-cleavage oxygenase, ligZ; natural substrates
   ids: KEGG R09276
74. 3-hydroxyaminophenol = aminohydroquinone
   enzyme: 3-(hydroxyamino)phenol mutase (EC 5.4.4.3)
   note: natural substrates
   ids: KEGG R06988; MetaCyc 5.4.4.3-RXN; BRENDA BR48375
75. 3-Hydroxyaminophenol <=> 4-Aminocatechol
   enzyme: 3-(hydroxyamino)phenol mutase (EC 5.4.4.3)
   note: natural substrates
   ids: KEGG R09284
76. vanillate + O2 + NADH + H+ = 3,4-dihydroxybenzoate + NAD+ + H2O + formaldehyde
   enzyme: vanillate monooxygenase (EC 1.14.13.82)
   note: natural substrates
   ids: KEGG R05274; MetaCyc RXN-10891; BRENDA BR47607
77. 4-Nitrocatechol + Oxygen + 3 H+ <=> Benzene-1,2,4-triol + Nitrite + H2O
   enzyme:  (EC 1.14)
   note: natural substrates
   ids: KEGG R05265
78. 3-Hydroxy-5-oxohexanoyl-CoA + CoA <=> (S)-3-Hydroxybutanoyl-CoA + Acetyl-CoA
   enzyme:  (EC 2.3.1)
   note: 3-hydroxybutyryl-CoA thiolase; natural substrates
   ids: KEGG R07833; MetaCyc R7-RXN
79. nitrobenzene + NADH + O2 = catechol + nitrite + NAD+
   enzyme: nitroarene dioxygenase (EC 1.14.12.23)
   note: natural substrates
   ids: KEGG R07706; MetaCyc RXN-3661; BRENDA BR51354
80. Diethylthiophosphoric acid + H2O <=> Diethylphosphoric acid + Hydrogen sulfide
   enzyme: no enzyme assigned;  (EC 3.13.1)
   note: natural substrates
   ids: KEGG R05486; MetaCyc PHOSPHO-DETHIO-RXN
81. 4-Hydroxyaniline + H2O <=> p-Benzoquinone + Ammonia
   enzyme:  (EC 1.4)
   note: 4-aminophenol dehydrogenase   two-step reaction; natural substrates
   ids: KEGG R06852
82. 4-Carboxy-2-hydroxy-6-methoxy-6-oxohexa-2,4-dienoate + H2O <=> (1E)-4-Oxobut-1-ene-1,2,4-tricarboxylate + Methanol
   enzyme: no enzyme assigned
   note: hydrolase; natural substrates
   ids: KEGG R09273
83. 4-Carboxy-2-hydroxy-6-methoxy-6-oxohexa-2,4-dienoate <=> 2-Pyrone-4,6-dicarboxylate + Methanol
   enzyme:  (EC SPONTANEOUS)
   note: spontaneous; natural substrates
   ids: KEGG R09274
84. anthranilate + NADPH + H+ + O2 = 2,3-dihydroxybenzoate + NADP+ + NH3
   enzyme: anthranilate 3-monooxygenase (deaminating) (EC 1.14.13.35)
   note: the oxygen atom at the 3-position of the product, 2,3-   dihydroxybenzoate, originates from O2, while that at the 2-position   is derived from H2O.; natural substrates
   ids: KEGG R00980; MetaCyc 1.14.13.35-RXN; BRENDA BR40420
85. anthranilate + NADPH + H+ + O2 = catechol + CO2 + NADP+ + NH3
   enzyme: anthranilate 1,2-dioxygenase (deaminating, decarboxylating) (EC 1.14.12.1)
   note: NADH (see R00823); natural substrates
   ids: KEGG R00825; MetaCyc 1.14.12.1-RXN; BRENDA BR40446
86. anthranilate + NADH + H+ + O2 = catechol + CO2 + NAD+ + NH3
   enzyme: anthranilate 1,2-dioxygenase (deaminating, decarboxylating) (EC 1.14.12.1)
   note: NADPH (see R00825); natural substrates
   ids: KEGG R00823; MetaCyc 1.14.12.1-RXN_WOP; BRENDA BR40446_WOP
87. ATP + anthranilate + CoA = AMP + diphosphate + anthraniloyl-CoA
   enzyme: medium-chain acyl-CoA ligase (EC 6.2.1.2) [Homo sapiens ACSM2A, ACSM2B, ACSF2, ACSL3, ACSL6, ACSM1, ACSM3, ACSM4, ACSM5, ACSM6; Mus musculus Acsf2, Acsl3, Acsl6, Acsm1, Acsm2, Acsm3, Acsm4, Acsm5; Arabidopsis thaliana AAE11, AAE7]; benzoate-CoA ligase (EC 6.2.1.25) [Homo sapiens ACSM2A, ACSM2B, ACSM1; Mus musculus Acsm1, Acsm2; Arabidopsis thaliana AAE20]; anthranilate-CoA ligase (EC 6.2.1.32)
   note: natural substrates
   ids: KEGG R00982; MetaCyc AMINOBENZCOALIG-RXN; BRENDA BR48384
88. 3-Sulfomuconate <=> 4-Sulfolactone
   enzyme:  (EC 5.5.1); 3-carboxy-cis,cis-muconate cycloisomerase (EC 5.5.1.2); no enzyme assigned
   note: natural substrates
   ids: KEGG R05394; MetaCyc RXN-9732; BRENDA BS390762
89. 4-aminobenzoate + NADPH + H+ + O2 = 4-hydroxyaniline + NADP+ + H2O + CO2
   enzyme: 4-aminobenzoate 1-monooxygenase (EC 1.14.13.27)
   note: NADH (see R02561); natural substrates
   ids: KEGG R02562; MetaCyc 4-AMINOBENZOATE-1-MONOOXYGENASE-RXN; BRENDA BR40426
90. 4-aminobenzoate + NADH + H+ + O2 = 4-hydroxyaniline + NAD+ + H2O + CO2
   enzyme: 4-aminobenzoate 1-monooxygenase (EC 1.14.13.27)
   note: NADPH (see R02562); natural substrates
   ids: KEGG R02561; MetaCyc 4-AMINOBENZOATE-1-MONOOXYGENASE-RXN_WOP; BRENDA BR40426_WOP
91. Thiobenzamide S,S-dioxide <=> Benzonitrile
   enzyme: no enzyme assigned
   note: unclear reaction; natural substrates
   ids: KEGG R07838
92. 4-[2-(5-Carboxy-2-hydroxy-3-methoxyphenyl)-2-oxoethylidene]-2-hydroxy-2-pentenedioate + H2O <=> 5-Carboxyvanillic acid + 4-Methylene-2-oxoglutarate
   enzyme: no enzyme assigned
   note: hydrolase, ligY; natural substrates
   ids: KEGG R09277
93. Aminohydroquinone + H2O <=> Benzene-1,2,4-triol + Ammonia
   enzyme: no enzyme assigned
   note: three-step reaction; natural substrates
   ids: KEGG R09287
94. 4-Aminocatechol + H2O <=> Benzene-1,2,4-triol + Ammonia
   enzyme: no enzyme assigned
   note: three-step reaction; natural substrates
   ids: KEGG R09285
95. Benzene-1,2,4-triol <=> 2-Hydroxy-1,4-benzoquinone
   enzyme:  (EC 1.1)
   note: 1,2,4-benzenetriol dehydrogenase; natural substrates
   ids: KEGG R06853
96. 2,3-dihydroxybenzoate = catechol + CO2
   enzyme: gamma-resorcylate decarboxylase (EC 4.1.1.103); o-pyrocatechuate decarboxylase (EC 4.1.1.46); salicylate decarboxylase (EC 4.1.1.91)
   note: natural substrates
   ids: KEGG R00821; MetaCyc O-PYROCATECHUATE-DECARBOXYLASE-RXN; BRENDA BR305
97. anthraniloyl-CoA + 2 NADPH + 2 H+ + O2 = 2-amino-5-oxocyclohex-1-enecarboxyl-CoA + H2O + 2 NADP+
   enzyme: anthraniloyl-CoA monooxygenase (EC 1.14.13.40)
   note: NADH (see R03998); natural substrates
   ids: KEGG R03999; MetaCyc ANTHRANILOYL-COA-MONOOXYGENASE-RXN; BRENDA BR40418
98. anthraniloyl-CoA + 2 NADH + 2 H+ + O2 = 2-amino-5-oxocyclohex-1-enecarboxyl-CoA + H2O + 2 NAD+
   enzyme: anthraniloyl-CoA monooxygenase (EC 1.14.13.40)
   note: NADPH (see R03999); natural substrates
   ids: KEGG R03998; MetaCyc ANTHRANILOYL-COA-MONOOXYGENASE-RXN_WOP; BRENDA BR40418_WOP
99. Anthraniloyl-CoA + 2 H+ <=> Benzoyl-CoA + Ammonia
   enzyme: no enzyme assigned;  (EC 1.4)
   note: natural substrates
   ids: KEGG R05585; MetaCyc AMBENCOATHAUERA-RXN
100. benzonitrile + 2 H2O = benzoic acid + NH3
   enzyme: nitrilase (EC 3.5.5.1) [Arabidopsis thaliana NIT1, NIT2, NIT3, NIT4]; Arylacetonitrilase (EC 3.5.5.5); Aliphatic nitrilase (EC 3.5.5.7)
   note: natural substrates
   ids: KEGG R05591; BRENDA BS141120
101. benzonitrile + H2O = benzoic acid amide
   enzyme: nitrile hydratase (EC 4.2.1.84)
   note: natural substrates
   ids: KEGG R05596; BRENDA BS363340
102. 5-Carboxyvanillic acid <=> Vanillate + CO2
   enzyme: no enzyme assigned;  (EC 4.1.1)
   note: 5-carboxyvanillate decarboxylase, ligW; natural substrates
   ids: KEGG R09278; MetaCyc RXN-10897
103. 2-hydroxy-1,4-benzoquinone + NADH + H+ = hydroxyquinol + NAD+
   enzyme: 2-hydroxy-1,4-benzoquinone reductase (EC 1.6.5.7); dihydrolipoyl dehydrogenase (EC 1.8.1.4) [Homo sapiens DLD; Mus musculus Dld; Saccharomyces cerevisiae S288C LPD1; Escherichia coli K-12 lpdA; Arabidopsis thaliana LPD1, LPD2; Bacillus subtilis subsp. subtilis str. 168 pdhD, bfmBC, acoL]
   note: hydroxybenzoquinone reductase; natural substrates
   ids: KEGG R05399; MetaCyc 1.6.5.7-RXN; BRENDA BR29457
104. 2-Hydroxy-1,4-benzoquinone <=> p-Benzoquinone + H2O
   enzyme:  (EC 1.1)
   note: 2-hydroxy-1,4-benzoquinone 2-reductase; natural substrates
   ids: KEGG R06854
Gene names in square brackets are Swiss-Prot proteins with that EC number.

Pathway: Aminobenzoate degradation (KEGG pathway; reactions matched in BKMS-react)